Automatic matches of the figure's words to Homo sapiens gene names (unchecked): BMP15, GDF9, BMPR2, ALK, FMR1

Caption: The regulatory role of FMR1/FMRP on BMPR2 in granulosa cells. This figure illustrates the mechanism through which FMRP regulates BMPR2 expression in GCs to affect folliculogenesis, proliferation, and luteinization. BMP15 and GDF9 secreted by oocytes bind to BMPR2 receptors and activate the BMP signaling pathway. This activation leads to the phosphorylation of SMAD1/5/9 and SMAD2/3, which then promotes the expression of genes crucial for GC function. FMRP, which is encoded by the FMR1 mRNA, inhibits BMPR2 mRNA translation, thereby regulating BMPR2 protein levels. Impaired FMR1/FMRP levels in individuals with POR could lead to the disruption of FMRP-BMPR2 interactions, impaired BMP signaling, increased apoptosis, and impaired follicle development. This underscores the critical regulatory role of FMR1/FMRP and its importance in ovarian function and infertility. Figures were created using Biorender (https://www.biorender.com (accessed on 28 August 2024))
Paper: Regulation of Bone Morphogenetic Protein Receptor Type II Expression by FMR1/Fragile X Mental Retardation Protein in Human Granulosa Cells in the Context of Poor Ovarian Response. Xuan Phuoc Nguyen, et al. Int J Mol Sci. 2024 Oct;25(19). PMC11477111, F6
Pathway figure: Regulatory role of FMR1/FMRP on BMPR2 in granulosa cells
